EC 3.1.3.16: protein-serine/threonine phosphatase (BRENDA) (part 27 of 30)
Reaction: [a protein]-serine/threonine phosphate + H2O = [a protein]-serine/threonine + phosphate

Names used:
- EC 3.1.3.48, protein-tyrosine-phosphatase; Homo sapiens [Yamaguchi 2005]
- EC 3.1.3.53, myosin-light-chain-phosphatase; Homo sapiens [Gibbons 2005, Vijayan 2005]
- PA3346 is a Ser/Thr phosphatase; Pseudomonas aeruginosa [Hsu 2008]
- calcineurin is a member of the Ser/Thr protein phosphatase family; Bos taurus [Zuo 2010]
- cf. EC 3.1.3.48; Synechocystis sp., Homo sapiens, Escherichia coli, Streptococcus pyogenes serotype M1, Streptococcus pyogenes serotype M28, Thermococcus kodakarensis [Li 2005, Hengge 2015, Li 2018, Janczarek 2018, Kant 2015, Yun 2018]
- cf. EC 3.1.3.48, protein-tyrosine phosphatase; Rattus norvegicus [Ichikawa 2004]
- cf. EC 3.1.3.48, protein-tyrosine-phosphatase; Rattus norvegicus [Ichikawa 2004]
- formerly PP2B; Homo sapiens [Liu 2005]
- the enzyme belongs to the PPM family, cf. EC 3.1.3.48, protein-tyrosine-phosphatase; Salmonella enterica [Lai 2005]
- the enzyme belongs to the Ser/Thr protein phosphatase PP2C-family; Mycobacterium tuberculosis [Pullen 2004]
- the enzyme belongs to the phosphoprotein phosphatase family; Drosophila melanogaster, Mus musculus, Neurospora crassa, Lingulodinium polyedra [Gallego 2005]
- the enzyme belongs to the phosphoprotein phosphatase family, cf. EC 3.1.3.53, myosin-light-chain-phosphatase; Homo sapiens [Gallego 2005]
- the enzyme belongs to the serine/threonine protein phosphatase 2C family; Homo sapiens [Jin 2004]
- abi1 (a PP2C protein phosphatase); Arabidopsis thaliana [Moes 2008]
- abi1 (a mutant PP2C protein phosphatase); Arabidopsis thaliana [Moes 2008]
- abi1 (involved in abscisic acid signaling); Arabidopsis thaliana [Cheng 2009]
- abscisic acid insensitive1; Arabidopsis thaliana [Cheng 2009]
- All1758; Nostoc sp. PCC 7120 = FACHB-418 [Janczarek 2018]
- Alph; Trypanosoma brucei brucei [Kramer 2017]
- alpha4/PP2A-C (alpha4 binds to PP2A-C independent of the A and B subunits); Mus musculus, Rattus norvegicus [Yoo 2008]
- ApaH-like phosphatase; Trypanosoma brucei brucei [Kramer 2017]
- B56beta (regulatory subunit of protein phosphatase 2A); Homo sapiens [Brandt 2008]
- B56gamma-PP2A; Homo sapiens [Shouse 2008]
- B56gamma-specific protein phosphatase 2A; Homo sapiens [Shouse 2008]
- BA-Stp1; Bacillus anthracis [Janczarek 2018]
- Balpha; Homo sapiens [Xu 2008]
- BuA-induced protein phosphatase; Mus musculus [Belakavadi 2007]
- Ca-calmodulin-dependent protein phosphatase; Gallus gallus [Matta 2008]
- calcineurin; Saccharomyces cerevisiae, Schizosaccharomyces pombe, Candida albicans, Cryptococcus neoformans, Homo sapiens, Rattus norvegicus, Mus musculus, Gallus gallus, Bos taurus, Caenorhabditis elegans [Hilioti 2004, Liu 2005, Xie 2006, Yi 2008, Xie 2009, Luo 2008, Matta 2008, Thaci 2010, Deng 2009b, Juhasz 2009, Hayashi 2009, Smit 2008, Tumlin 2009, Zuo 2010, Lee 2009, Nagane 2010, Baek 2009, Baczkowska 2009, Martinez-Martinez 2009, Zhang 2013, Peti 2015, Heijman 2017, Hoffman 2017]
- calcineurin B-like protein; Homo sapiens [Liu 2005]
- calcium-dependent protein phosphatase 2B; Homo sapiens [Smit 2008]
- CALNA; Homo sapiens [Cohen 2004]
- CALNB; Homo sapiens [Cohen 2004]
- CaM kinase phosphatase; Homo sapiens [Harvey 2004]
- CaMIIKPase; Homo sapiens [Cohen 2004]
- CaN; Bos taurus [Zuo 2010]
- CaN A phosphatase; Bos taurus [Zuo 2010]
- CAV VP2; chicken anemia virus [Peters 2002]
- CBLP; Homo sapiens [Liu 2005]
- Cdc55p (B subunit of PP2A); Saccharomyces cerevisiae [Li 2008]
- CePPEF; Caenorhabditis elegans [Ramulu 2001]
- class I cysteine-based dual-specificity phosphatase (cf. EC 3.1.3.48); Homo sapiens [Pulido 2008]
- class I cysteine-based dual-specificity phosphatase (cf. EC 3.1.3.48 and EC 3.1.3.67); Homo sapiens [Pulido 2008]
- CN phosphatase; Homo sapiens [Martinez-Martinez 2009]
- CNA (calcineurin catalytic subunit); Homo sapiens [Xie 2009]
- CNAa; Homo sapiens [Xie 2006]
- CNAalpha; Homo sapiens [Cohen 2004]
- CNAbeta; Homo sapiens [Cohen 2004]
- CNAgamma; Homo sapiens [Cohen 2004]
- CNBII; Homo sapiens [Liu 2005]
- Cpp1; Fusarium verticillioides [Choi 2008]
- DEHA2D13134g; Debaryomyces hansenii [Chawla 2017]
- DhSIT4; Debaryomyces hansenii [Chawla 2017]
- DSP (PTP domain class I DSPs differ from classical PTPs in that they can dephosphorylate phospho-Tyr, phospho-Ser and phospho-Thr residues, as well as nonproteinaceous substrates); Homo sapiens [Pulido 2008]
- DSP hVH5; Homo sapiens [Johnson 2000]
- dual specificity phosphatase; Homo sapiens [Hanlon 1998]
- dual specificity protein phosphatase 1; Homo sapiens [Pulido 2008]
- dual specificity protein phosphatase 10; Homo sapiens [Pulido 2008]
- dual specificity protein phosphatase 26; Homo sapiens [Pulido 2008]
- dual specificity protein phosphatase 3 (UniProt); Homo sapiens [Hengge 2015]
- dual specificity protein phosphatase 6; Homo sapiens [Pulido 2008]
- dual-specificity phosphatase; Thermococcus kodakarensis [Yun 2018]
- dual-specificity phosphatase 5; Homo sapiens [Karlsson 2006]
- dual-specificity phosphatase hVH5; Homo sapiens [Johnson 2000]
- DUSP; Thermococcus kodakarensis [Yun 2018]
- DUSP1; Homo sapiens [Pulido 2008]
- DUSP10; Homo sapiens [Pulido 2008]
- DUSP26; Homo sapiens [Pulido 2008]
- DUSP5; Homo sapiens [Karlsson 2006]
- DUSP6; Homo sapiens [Pulido 2008]
- eIF2alpha phosphatase; Homo sapiens [Peti 2015]
- EPM2A; Homo sapiens [Pulido 2008]
- Fcp1; Homo sapiens [Cohen 2004]
- FIN13; Homo sapiens [Cohen 2004]
- general phosphoprotein phosphatase; Bos taurus [Nakai 1974]
- glycogen synthase phosphatase; Bos taurus [Nakai 1973]
- H3S10 phosphatase; Neurospora crassa [Adhvaryu 2008]
- hFEM2; Homo sapiens [Cohen 2004]
- IbPP2A1 (gene name, regulatory subunit); Ipomoea batatas [Xu 2017]
- IcfG; Synechocystis sp. PCC 6803 [Janczarek 2018]
- ILKAP; Homo sapiens [Cohen 2004]
- KAP; Homo sapiens [Hanlon 1998]
- kinase associated phosphatase; Homo sapiens [Hanlon 1998]
- laforin; Homo sapiens [Pulido 2008]
- LAMBDAPP; Lambdavirus lambda [White 2001]
- LePP5; Solanum lycopersicum [de la Fuente van Bentem 2003]
- M3/6; Mus musculus [Johnson 2000]
- M6_Spy1382; Streptococcus pyogenes serotype M6 [Janczarek 2018]
- MG207; Mycoplasma genitalium [Janczarek 2018]
- MG_207; Mycoplasma genitalium [Janczarek 2018]
- microtubule star (catalytic subunit of PP2A); Drosophila melanogaster [Wang 2008b]
- MKP-1; Homo sapiens [Pulido 2008]
- MKP-5; Homo sapiens [Pulido 2008]
- MKP-8; Homo sapiens [Pulido 2008]
- MMAC-1; Homo sapiens [Pulido 2008]
- MTMR5; Homo sapiens [Pulido 2008]
- MTS (catalytic subunit of PP2A); Drosophila melanogaster [Wang 2008b]
- myosin light chain phosphatase (a specific form of PP1); Homo sapiens [Eto 2009]
- NERPP-2C; Homo sapiens [Cohen 2004]
- NPP; Pseudomonas aeruginosa [Shankar 1995]
- P10; Homo sapiens [Cheng 2001]
- P11; Homo sapiens [Cheng 2001]
- P5; Homo sapiens [Cheng 2001]
- P6; Homo sapiens [Cheng 2001]
- P7; Homo sapiens [Cheng 2001]
- P8; Homo sapiens [Cheng 2001]
- P9; Homo sapiens [Cheng 2001]
- PA3346; Pseudomonas aeruginosa [Hsu 2008]
- Pac-1; Homo sapiens [Pulido 2008]
- PAPP2C; Arabidopsis thaliana [Phee 2008]
- PCaMPP; Physcomitrium patens [Takezawa 2003]
- PDP1; Homo sapiens [Cohen 2004]
- PDP2; Homo sapiens [Cohen 2004]
- PF3D7_1414400; Plasmodium falciparum [Hollin 2016]
- PfPP1; Plasmodium falciparum [Hollin 2016]
- PfPP2A; Plasmodium falciparum [Dobson 1999]
- PfPP2B; Plasmodium falciparum [Dobson 1999]
- PfPP5; Plasmodium falciparum [Lindenthal 2002]
- PfPPJ; Plasmodium falciparum [Dobson 2001]
- PGAM5; Drosophila melanogaster, Caenorhabditis elegans, Homo sapiens [Takeda 2009, Wilkins 2014]
- phosphatase 2C-like Ser/Thr phosphatase; Escherichia coli [Rajagopalan 2018]
- phosphatase lambda; Lambdavirus lambda [Barik 1993]
- phosphatase of activated cells 1; Homo sapiens [Pulido 2008]
- phosphatase of regenerating liver; Homo sapiens [Pulido 2008]
- phosphatase PP4; Homo sapiens [Inostroza 2005]
- phosphoglycerate mutase 5; Homo sapiens [Wilkins 2014]
- phosphoglycerate mutase 5 (PGAM5 lacks PGAM activity and instead associates with signal-regulating kinase 1 and acts as a specific protein Ser/Thr phosphatase that activates apoptosis signal-regulating kinase 1, PGAM5 is a protein Ser/Thr phosphatase unrelated to the other known families of Ser/Thr phosphatases); Drosophila melanogaster, Caenorhabditis elegans [Takeda 2009]
- phosphoprotein phosphatase; Enterococcus faecium, Debaryomyces hansenii [Sacco 2014, Chawla 2017]
- phosphorylase phosphatase; Homo sapiens [Gregorio 2014]
- phosphothreonine/serine-specific PP; Homo sapiens, Oryctolagus cuniculus [Kochinyan 2007]
- PhpP; Streptococcus pneumoniae serotype 4, Streptococcus pneumoniae [Ulrych 2016, Janczarek 2018]
- phytochrome-associated protein phosphatase type 2C; Arabidopsis thaliana [Phee 2008]
- POPX1; Homo sapiens [Cohen 2004]
- POPX2; Homo sapiens [Cohen 2004]
- PP; Drosophila melanogaster, Mus musculus [Gallego 2005]
- PP!; Schistosoma japonicum [Zhao 2018]
- PP-1; Homo sapiens, Rattus norvegicus [Hallaway 2000, Plummer 2005, McWhirter 2008]
- PP-2A; Homo sapiens [Hallaway 2000]
- PP-2B; Homo sapiens [Hallaway 2000]
- PP-2C; Homo sapiens [Hallaway 2000]
- PP-lambda; Lambdavirus lambda [Barik 1993]
- PP1; Dictyostelium discoideum, Arabidopsis thaliana, Neurospora crassa, Lingulodinium polyedra, Mus musculus, Homo sapiens, Rattus norvegicus, Gallus gallus, Oryctolagus cuniculus, Xenopus laevis, Sus scrofa, Cavia porcellus, Ebola virus sp., Plasmodium falciparum, Schistosoma japonicum [Andrioli 2003, Stubbs 2001, Gallego 2005, Haneda 2004, Hatori 2004, Gibbons 2005, Terrak 2004, Chung 2007, Xie 2006, Kochinyan 2007, Terry 2006, Toole 2007, Jideama 2006, Kitatani 2007, Rivera 2007, Shmueli 2006, Yi 2008, Adhvaryu 2008, Sahin 2008, Xie 2009, Kelker 2009, Traweger 2008, Wang 2008c, Tanuma 2008, Eto 2009]
- PP1; further papers [Nicolaou 2009b, De Wever 2014, Peti 2013, Ilinykh 2014, Uhrig 2013, Peti 2015, Hollin 2016, Zhao 2018, Heijman 2017, Hoffman 2017]
- PP1 (formerly); Homo sapiens [Gregorio 2014]
- PP1-3; Trypanosoma brucei [Gallet 2014]
- PP1-alpha (catalytic subunit); Toxocara canis [Ma 2014]
- PP1-arch; Saccharolobus solfataricus [Leng 1995]
- PP1-arch2; Methanosarcina thermophila [Solow 1997]
- PP1alpha; Homo sapiens, Mus musculus [Cohen 2004, Liu 2006]
- PP1alpha (isoform); Mus musculus [Traweger 2008]
- PP1beta; Homo sapiens [Cohen 2004]
- PP1c (protein phosphatase 1 catalytic subunit); Homo sapiens [Xie 2009]
- PP1cgamma; Homo sapiens, Mus musculus [Cohen 2004, Hrabchak 2007]
- PP1cgamma1; Rattus norvegicus [Hurley 2007]
- PP1delta; Homo sapiens [Cohen 2004]
- PP1gamma; Homo sapiens [Cohen 2004, Kuroda 2007, Zhang 2013]
- PP1gamma (catalytic subunit of PP1); Homo sapiens [McWhirter 2008]

References:
[Nakai 1973] Nakai, C.; Thomas, J.A. Substrate specificity of glycogen synthase phosphatase from bovine heart: action on phosphorylase a and histone (1973), Biochem. Biophys. Res. Commun., 52, 530-536.
[Barik 1993] Barik, S. Expression and biochemical properties of a protein serine/threonine phosphatase encoded by bacteriophage lambda (1993), Proc. Natl. Acad. Sci. USA, 90, 10633-10637.
[Solow 1997] Solow, B.; Young, J.C.; Kennelly, P.J. Gene cloning and expression and characterization of a toxin-sensitive protein phosphatase from the methanogenic archaeon Methanosarcina thermophila TM-1 (1997), J. Bacteriol., 179, 5072-5075.
[Hanlon 1998] Hanlon, N.; Barford, D. Purification and crystallization of the CDL-associated protein phosphatase KAP expressed in Escherichia coli (1998), Protein Sci., 7, 508-511.
[Dobson 1999] Dobson, S.; May, T.; Berriman, M.; Del Vecchio, C.; Fairlamb, A.H.; Chakrabarti, D.; Barik, S. Characterization of protein Ser/Thr phosphatases of the malaria parasite, Plasmodium falciparum: inhibition of the parasitic calcineurin by cyclophilin-cyclosporin complex (1999), Mol. Biochem. Parasitol., 99, 167-181.
[Andrioli 2003] Andrioli, L.P.; Zaini, P.A.; Viviani, W.; Da Silva, A.M. Dictyostelium discoideum protein phosphatase-1 catalytic subunit exhibits distinct biochemical properties (2003), Biochem. J., 373, 703-711.
[White 2001] White, D.J.; Reiter, N.J.; Sikkink, R.A.; Yu, L.; Rusnak, F. Identification of the high affinity Mn2+ binding site of Bacteriophage l phosphoprotein phosphatase: effects of metal ligand mutations on electron paramagnetic resonance spectra and phosphatase activities (2001), Biochemistry, 40, 8918-8929.
[Stubbs 2001] Stubbs, M.D.; Tran, H.T.; Atwell, A.J.; Smith, C.S.; Olson, D.; Moorhead, G.B. Purification and properties of Arabidopsis thaliana type 1 protein phosphatase (PP1) (2001), Biochim. Biophys. Acta, 1550, 52-63.
[Nakai 1974] Nakai, C.; Thomas, J.A. Properties of a phosphoprotein phosphatase from bovine heart with activity on glycogen synthase, phosphorylase, and histone (1974), J. Biol. Chem., 249, 6459-6467.
[Johnson 2000] Johnson, T.R.; Biggs, J.R.; Winbourn, S.E.; Kraft, A.S. Regulation of dual-specificity phosphatases M3/6 and hVH5 by phorbol esters. Analysis of a delta-like domain (2000), J. Biol. Chem., 275, 31755-31762.
[Ramulu 2001] Ramulu, P.; Nathans, J. Cellular and subcellular localization, N-terminal acylation, and calcium binding of Caenorhabditis elegans protein phosphatase with EF-hands (2001), J. Biol. Chem., 276, 25127-25135.
[Peters 2002] Peters, M.A.; Jackson, D.C.; Crabb, B.S.; Browning, G.F. Chicken anemia virus VP2 is a novel dual specificity protein phosphatase (2002), J. Biol. Chem., 277, 39566-39573.
[Takezawa 2003] Takezawa, D. Characterization of a novel plant PP2C-like protein Ser/Thr phosphatase as a calmodulin-binding protein (2003), J. Biol. Chem., 278, 38076-38083.
[Hallaway 2000] Hallaway, B.J.; O'Kane, D.J. Chemiluminescence assay of serum alkaline phosphatase and phosphoprotein phosphatases (2000), Methods Enzymol., 305, 391-401.
[Dobson 2001] Dobson, S.; Bracchi, V.; Chakrabarti, D.; Barik, S. Characterization of a novel serine/threonine protein phosphatase (PfPPJ) from the malaria parasite, Plasmodium falciparum (2001), Mol. Biochem. Parasitol., 115, 29-39.
[Lindenthal 2002] Lindenthal, C.; Klinkert, M.Q. Identification and biochemical characterisation of a protein phosphatase 5 homologue from Plasmodium falciparum (2002), Mol. Biochem. Parasitol., 120, 257-268.
[Cheng 2001] Cheng, L.Y.; Wang, J.Z.; Gong, C.X.; Pei, J.J.; Zaidi, T.; Grundke-Iqbal, I.; Iqbal, K. Multiple forms of phosphatase from human brain: isolation and partial characterization of affi-gel blue nonbinding phosphatase activities (2001), Neurochem. Res., 26, 425-438.
[de la Fuente van Bentem 2003] de la Fuente van Bentem, S.; Vossen, J.H.; Vermeer, J.E.; de Vroomen, M.J.; Gadella, T.W., Jr.; Haring, M.A.; Cornelissen, B.J. The subcellular localization of plant protein phosphatase 5 isoforms is determined by alternative splicing (2003), Plant Physiol., 133, 702-712.
[Cohen 2004] Cohen, P.T.W Overview of protein serine/threonine phosphatases (2004), Topics in Current Genetics (Arino, J. , Alexander, D. R. Eds. ) Springer, 5, 1-20.
[Hilioti 2004] Hilioti, Z.; Cunningham, K.W. Calcineurin: roles of the Ca2+/calmodulin-dependent protein phosphatase in diverse eukaryotes (2004), Topics in Current Genetics (Arino, J. , Alexander, D. R. Eds. ) Springer, 5, 73-90.
[Shankar 1995] Shankar, S.; Kavanaugh-Black, A.; Kamath, S.; Chakrabarty, A.M. Characterization of a phosphoprotein phosphatase for the phosphorylated form of nucleoside-diphosphate kinase from Pseudomonas aeruginosa (1995), J. Biol. Chem., 270, 28246-28250.
[Plummer 2005] Plummer, G.; Perreault, K.R.; Holmes, C.F.; Posse De Chaves, E.I. Activation of serine/threonine protein phosphatase-1 is required for ceramide-induced survival of sympathetic neurons (2005), Biochem. J., 385, 685-693.
[Yamaguchi 2005] Yamaguchi, H.; Minopoli, G.; Demidov, O.N.; Chatterjee, D.K.; Anderson, C.W.; Durell, S.R.; Appella, E. Substrate specificity of the human protein phosphatase 2Cdelta, Wip1 (2005), Biochemistry, 44, 5285-5294.
[Inostroza 2005] Inostroza, J.; Saenz, L.; Calaf, G.; Cabello, G.; Parra, E. Role of the phosphatase PP4 in the activation of JNK-1 in prostate carcinoma cell lines PC-3 and LNCaP resulting in increased AP-1 and EGR-1 activity (2005), Biol. Res., 38, 163-178.
[Gallego 2005] Gallego, M.; Virshup, D.M. Protein serine/threonine phosphatases: life, death, and sleeping (2005), Curr. Opin. Cell Biol., 17, 197-202.
[Haneda 2004] Haneda, M.; Kojima, E.; Nishikimi, A.; Hasegawa, T.; Nakashima, I.; Isobe, K. Protein phosphatase 1, but not protein phosphatase 2A, dephosphorylates DNA-damaging stress-induced phospho-serine 15 of p53 (2004), FEBS Lett., 567, 171-174.
[Ichikawa 2004] Ichikawa, E.; Tsurusaki, Y.; Yamaguchi, M. Suppressive effect of regucalcin on protein phosphatase activity in the heart cytosol of normal and regucalcin transgenic rats (2004), Int. J. Mol. Med., 13, 289-293.
[Hatori 2004] Hatori, H.; Zenkoh, T.; Kobayashi, M.; Ohtsu, Y.; Shigematsu, N.; Setoi, H.; Hino, M.; Handa, H. FR225659-binding proteins: identification as serine/threonine protein phosphatase PP1 and PP2A using high-performance affinity beads (2004), J. Antibiot., 57, 456-461.
[Li 2005] Li, R.; Potters, M.B.; Shi, L.; Kennelly, P.J. The protein phosphatases of Synechocystis sp. strain PCC 6803: open reading frames sll1033 and sll1387 encode enzymes that exhibit both protein-serine and protein-tyrosine phosphatase activity in vitro (2005), J. Bacteriol., 187, 5877-5884.
[Harvey 2004] Harvey, B.P.; Banga, S.S.; Ozer, H.L. Regulation of the multifunctional Ca2+/calmodulin-dependent protein kinase II by the PP2C phosphatase PPM1F in fibroblasts (2004), J. Biol. Chem., 279, 24889-24898.
[Gibbons 2005] Gibbons, J.A.; Weiser, D.C.; Shenolikar, S. Importance of a surface hydrophobic pocket on protein phosphatase-1 catalytic subunit in recognizing cellular regulators (2005), J. Biol. Chem., 280, 15903-15911.
[Vijayan 2005] Vijayan, K.V.; Liu, Y.; Sun, W.; Ito, M.; Bray, P.F. The Pro33 isoform of integrin beta3 enhances outside-in signaling in human platelets by regulating the activation of serine/threonine phosphatases (2005), J. Biol. Chem., 280, 21756-21762.
[Lai 2005] Lai, S.M.; Le Moual, H. PrpZ, a Salmonella enterica serovar typhi serine/threonine protein phosphatase 2C with dual substrate specificity (2005), Microbiology, 151, 1159-1167.
[Jin 2004] Jin, F.; Ji, C.; Liu, L.; Dai, J.; Gu, S.; Sun, X.; Xie, Y.; Mao, Y. Molecular cloning and characterization of a novel human protein phosphatase 2C cDNA (PP2C epsilon) (2004), Mol. Biol. Rep., 31, 197-202.
[Liu 2005] Liu, L.; Zhang, J.; Yuan, J.; Dang, Y.; Yang, C.; Chen, X.; Xu, J.; Yu, L. Characterization of a human regulatory subunit of protein phosphatase 3 gene (PPP3RL) expressed specifically in testis (2005), Mol. Biol. Rep., 32, 41-45.
[Terrak 2004] Terrak, M.; Kerff, F.; Langsetmo, K.; Tao, T.; Dominguez, R. Structural basis of protein phosphatase 1 regulation (2004), Nature, 429, 780-784.
[Pullen 2004] Pullen, K.E.; Ng, H.L.; Sung, P.Y.; Good, M.C.; Smith, S.M.; Alber, T. An alternate conformation and a third metal in PstP/Ppp, the M. tuberculosis PP2C-Family Ser/Thr protein phosphatase (2004), Structure, 12, 1947-1954.
[Chung 2007] Chung, H.Y.; Cha, B.; Kim, H. Inhibition of serine-threonine protein phosphatases in monocyte chemoattractant protein-1 expression in Helicobacter pylori-stimulated gastric epithelial cells (2007), Ann. N. Y. Acad. Sci., 1095, 220-227.
[Karlsson 2006] Karlsson, M.; Mandl, M.; Keyse, S.M. Spatio-temporal regulation of mitogen-activated protein kinase (MAPK) signalling by protein phosphatases (2006), Biochem. Soc. Trans., 34, 842-845.
[Hrabchak 2007] Hrabchak, C.; Henderson, H.; Varmuza, S. A testis specific isoform of endophilin B1, endophilin B1t, interacts specifically with protein phosphatase-1c gamma2 in mouse testis and is abnormally expressed in PP1c gamma null mice (2007), Biochemistry, 46, 4635-4644.
[Belakavadi 2007] Belakavadi, M.; Prabhakar, B.T.; Salimath, B.P. Purification and characterization of butyrate-induced protein phosphatase involved in apoptosis of Ehrlich ascites tumor cells (2007), Biochim. Biophys. Acta, 1770, 39-47.
[Xie 2006] Xie, X.J.; Xue, C.Z.; Huang, W.; Yu, D.Y.; Wei, Q. The beta12-beta13 loop is a key regulatory element for the activity and properties of the catalytic domain of protein phosphatase 1 and 2B (2006), Biol. Chem., 387, 1461-1467.
[Kochinyan 2007] Kochinyan, S.; Sun, L.; Ghosh, I.; Barshevsky, T.; Xu, J.; Xu, M.Q. Use of intein-mediated phosphoprotein arrays to study substrate specificity of protein phosphatases (2007), Biotechniques, 42, 63-69.
[Terry 2006] Terry, M.; Walker, D.D.; Ferrari, M.B. Protein phosphatase activity is necessary for myofibrillogenesis (2006), Cell Biochem. Biophys., 45, 265-278.
[Toole 2007] Toole, B.J.; Cohen, P.T. The skeletal muscle-specific glycogen-targeted protein phosphatase 1 plays a major role in the regulation of glycogen metabolism by adrenaline in vivo (2007), Cell. Signal., 19, 1044-1055.
[Jideama 2006] Jideama, N.M.; Crawford, B.H.; Hussain, A.K.; Raynor, R.L. Dephosphorylation specificities of protein phosphatase for cardiac troponin I, troponin T, and sites within troponin T (2006), Int. J. Biol. Sci., 2, 1-9.
[Kitatani 2007] Kitatani, K.; Idkowiak-Baldys, J.; Hannun, Y.A. Mechanism of inhibition of sequestration of protein kinase C alpha/betaII by ceramide. Roles of ceramide-activated protein phosphatases and phosphorylation/dephosphorylation of protein kinase C alpha/betaII on threonine 638/641 (2007), J. Biol. Chem., 282, 20647-20656.
[Hurley 2007] Hurley, T.D.; Yang, J.; Zhang, L.; Goodwin, K.D.; Zou, Q.; Cortese, M.; Dunker, A.K.; DePaoli-Roach, A.A. Structural basis for regulation of protein phosphatase 1 by inhibitor-2 (2007), J. Biol. Chem., 282, 28874-28883.
[Rivera 2007] Rivera, J.; Abrams, C.; Hernaez, B.; Alcazar, A.; Escribano, J.M.; Dixon, L.; Alonso, C. The MyD116 African swine fever virus homologue interacts with the catalytic subunit of protein phosphatase 1 and activates its phosphatase activity (2007), J. Virol., 81, 2923-2929.
[Choi 2008] Choi, Y.E.; Shim, W.B. Functional characterization of Fusarium verticillioides CPP1, a gene encoding a putative protein phosphatase 2A catalytic subunit (2008), Microbiology, 154, 326-336.
[Liu 2006] Liu, C.W.; Wang, R.H.; Berndt, N. Protein phosphatase 1alpha activity prevents oncogenic transformation (2006), Mol. Carcinog., 45, 648-656.
[Shouse 2008] Shouse, G.P.; Cai, X.; Liu, X. Serine 15 phosphorylation of p53 directs its interaction with B56gamma and the tumor suppressor activity of B56gamma-specific protein phosphatase 2A (2008), Mol. Cell. Biol., 28, 448-456.
[Shmueli 2006] Shmueli, A.; Gdalyahu, A.; Sapoznik, S.; Sapir, T.; Tsukada, M.; Reiner, O. Site-specific dephosphorylation of doublecortin (DCX) by protein phosphatase 1 (PP1) (2006), Mol. Cell. Neurosci., 32, 15-26.
[Kuroda 2007] Kuroda, F.; Moss, J.; Vaughan, M. Regulation of brefeldin A-inhibited guanine nucleotide-exchange protein 1 (BIG1) and BIG2 activity via PKA and protein phosphatase 1gamma (2007), Proc. Natl. Acad. Sci. USA, 104, 3201-3206.
[Phee 2008] Phee, B.K.; Kim, J.I.; Shin, D.H.; Yoo, J.; Park, K.J.; Han, Y.J.; Kwon, Y.K.; Cho, M.H.; Jeon, J.S.; Bhoo, S.H.; Hahn, T.R. A novel protein phosphatase indirectly regulates phytochrome-interacting factor 3 via phytochrome (2008), Biochem. J., 415, 247-255.
[Yi 2008] Yi, K.D.; Simpkins, J.W. Protein phosphatase 1, protein phosphatase 2A, and calcineurin play a role in estrogen-mediated neuroprotection (2008), Endocrinology, 149, 5235-5243.
[Brandt 2008] Brandt, N.; Franke, K.; Johannes, S.; Buck, F.; Harder, S.; Hassel, B.; Nitsch, R.; Schumacher, S. B56beta, a regulatory subunit of protein phosphatase 2A, interacts with CALEB/NGC and inhibits CALEB/NGC-mediated dendritic branching (2008), FASEB J., 22, 2521-2533.
[Pulido 2008] Pulido, R.; Hooft van Huijsduijnen, R. Protein tyrosine phosphatases: dual-specificity phosphatases in health and disease (2008), FEBS J., 275, 848-866.
[Adhvaryu 2008] Adhvaryu, K.K.; Selker, E.U. Protein phosphatase PP1 is required for normal DNA methylation in Neurospora (2008), Genes Dev., 22, 3391-3396.
[Sahin 2008] Sahin, F.; Celik, H.A.; Aydin, H.H.; Oktem, G.; Omay, S.B.; Saydam, G. The interaction between taxoids and serine/threonine protein phosphatase activities during taxan-induced apoptosis of HL 60 leukemic cells (2008), Hematology, 13, 215-223.
[Xie 2009] Xie, X.J.; Huang, W.; Xue, C.Z.; Wei, Q. The nonconserved N-terminus of protein phosphatase 2B confers its properties to protein phosphatase 1 (2009), IUBMB Life, 61, 178-183.
[McWhirter 2008] McWhirter, C.; Lund, E.A.; Tanifum, E.A.; Feng, G.; Sheikh, Q.I.; Hengge, A.C.; Williams, N.H. Mechanistic study of protein phosphatase-1 (PP1), a catalytically promiscuous enzyme (2008), J. Am. Chem. Soc., 130, 13673-13682.
[Hsu 2008] Hsu, J.L.; Chen, H.C.; Peng, H.L.; Chang, H.Y. Characterization of the histidine-containing phosphotransfer protein B-mediated multistep phosphorelay system in Pseudomonas aeruginosa PAO1 (2008), J. Biol. Chem., 283, 9933-9944.
[Yoo 2008] Yoo, S.J.; Jimenez, R.H.; Sanders, J.A.; Boylan, J.M.; Brautigan, D.L.; Gruppuso, P.A. The alpha4-containing form of protein phosphatase 2A in liver and hepatic cells (2008), J. Cell. Biochem., 105, 290-300.
[Kelker 2009] Kelker, M.S.; Page, R.; Peti, W. Crystal structures of protein phosphatase-1 bound to nodularin-R and tautomycin: a novel scaffold for structure-based drug design of serine/threonine phosphatase inhibitors (2009), J. Mol. Biol., 385, 11-21.
[Wang 2008b] Wang, N.; Leung, H.T.; Pak, W.L.; Carl, Y.T.; Wadzinski, B.E.; Shieh, B.H. Role of protein phosphatase 2A in regulating the visual signaling in Drosophila (2008), J. Neurosci., 28, 1444-1451.
[Li 2008] Li, Y.; Wei, H.; Hsieh, T.C.; Pallas, D.C. Cdc55p-mediated E4orf4 growth inhibition in Saccharomyces cerevisiae is mediated only in part via the catalytic subunit of protein phosphatase 2A (2008), J. Virol., 82, 3612-3623.
[Xu 2008] Xu, Y.; Chen, Y.; Zhang, P.; Jeffrey, P.D.; Shi, Y. Structure of a protein phosphatase 2A holoenzyme: insights into B55-mediated Tau dephosphorylation (2008), Mol. Cell, 31, 873-885.
[Moes 2008] Moes, D.; Himmelbach, A.; Korte, A.; Haberer, G.; Grill, E. Nuclear localization of the mutant protein phosphatase abi1 is required for insensitivity towards ABA responses in Arabidopsis (2008), Plant J., 54, 806-819.
[Traweger 2008] Traweger, A.; Wiggin, G.; Taylor, L.; Tate, S.A.; Metalnikov, P.; Pawson, T. Protein phosphatase 1 regulates the phosphorylation state of the polarity scaffold Par-3 (2008), Proc. Natl. Acad. Sci. USA, 105, 10402-10407.
[Wang 2008c] Wang, B.; Zhang, P.; Wei, Q. Recent progress on the structure of Ser/Thr protein phosphatases (2008), Sci. China C Life Sci., 51, 487-494.
[Cheng 2009] Cheng, W.H.; Chiang, M.H.; Hwang, S.G.; Lin, P.C. Antagonism between abscisic acid and ethylene in Arabidopsis acts in parallel with the reciprocal regulation of their metabolism and signaling pathways (2009), Plant Mol. Biol., 71, 61-80.
[Takeda 2009] Takeda, K.; Komuro, Y.; Hayakawa, T.; Oguchi, H.; Ishida, Y.; Murakami, S.; Noguchi, T.; Kinoshita, H.; Sekine, Y.; Iemura, S.; Natsume, T.; Ichijo, H. Mitochondrial phosphoglycerate mutase 5 uses alternate catalytic activity as a protein serine/threonine phosphatase to activate ASK1 (2009), Proc. Natl. Acad. Sci. USA, 106, 12301-12305.
[Luo 2008] Luo, J.; Ma, J.; Yu, D.Y.; Bu, F.; Zhang, W.; Tu, L.H.; Wei, Q. Infusion of FK506, a specific inhibitor of calcineurin, induces potent tau hyperphosphorylation in mouse brain (2008), Brain Res. Bull., 76, 464-468.
[Matta 2008] Matta, C.; Fodor, J.; Szijgyarto, Z.; Juhasz, T.; Gergely, P.; Csernoch, L.; Zakany, R. Cytosolic free Ca2+ concentration exhibits a characteristic temporal pattern during in vitro cartilage differentiation: a possible regulatory role of calcineurin in Ca-signalling of chondrogenic cells (2008), Cell Calcium, 44, 310-323.
[Thaci 2010] Thaci, D.; Salgo, R. Malignancy concerns of topical calcineurin inhibitors for atopic dermatitis: facts and controversies (2010), Clin. Dermatol., 28, 52-56.
[Deng 2009b] Deng, J.; Lv, X.T.; Wu, Q.; Huang, X.N. Ginsenoside Rg(1) inhibits rat left ventricular hypertrophy induced by abdominal aorta coarctation: involvement of calcineurin and mitogen-activated protein kinase signalings (2009), Eur. J. Pharmacol., 608, 42-47.
[Juhasz 2009] Juhasz, T.; Matta, C.; Veress, G.; Nagy, G.; Szijgyarto, Z.; Molnar, Z.; Fodor, J.; Zakany, R.; Gergely, P. Inhibition of calcineurin by cyclosporine A exerts multiple effects on human melanoma cell lines HT168 and WM35 (2009), Int. J. Oncol., 34, 995-1003.
[Tanuma 2008] Tanuma, N.; Kim, S.E.; Beullens, M.; Tsubaki, Y.; Mitsuhashi, S.; Nomura, M.; Kawamura, T.; Isono, K.; Koseki, H.; Sato, M.; Bollen, M.; Kikuchi, K.; Shima, H. Nuclear inhibitor of protein phosphatase-1 (NIPP1) directs protein phosphatase-1 (PP1) to dephosphorylate the U2 small nuclear ribonucleoprotein particle (snRNP) component, spliceosome-associated protein 155 (Sap155) (2008), J. Biol. Chem., 283, 35805-35814.
[Hayashi 2009] Hayashi, H.; Campenot, R.B.; Vance, D.E.; Vance, J.E. Protection of neurons from apoptosis by apolipoprotein E-containing lipoproteins does not require lipoprotein uptake and involves activation of phospholipase Cgamma1 and inhibition of calcineurin (2009), J. Biol. Chem., 284, 29605-29613.
[Eto 2009] Eto, M. Regulation of cellular protein phosphatase-1 (PP1) by phosphorylation of the CPI-17 family, C-kinase-activated PP1 inhibitors (2009), J. Biol. Chem., 284, 35273-35277.
[Smit 2008] Smit, N.P.; Van Rossum, H.H.; Romijn, F.P.; Sellar, K.J.; Breetveld, M.; Gibbs, S.; Van Pelt, J. Calcineurin activity and inhibition in skin and (epi)dermal cell cultures (2008), J. Invest. Dermatol., 128, 1686-1690.
[Nicolaou 2009b] Nicolaou, P.; Hajjar, R.J.; Kranias, E.G. Role of protein phosphatase-1 inhibitor-1 in cardiac physiology and pathophysiology (2009), J. Mol. Cell. Cardiol., 47, 365-371.
[Tumlin 2009] Tumlin, J.A.; Roberts, B.R.; Kokko, K.E.; El Minshawy, O.; Gooch, J.L. T-cell receptor-stimulated calcineurin activity is inhibited in isolated T cells from transplant patients (2009), J. Pharmacol. Exp. Ther., 330, 602-607.
[Zuo 2010] Zuo, Y.; Selvakumar, P.; Sharma, R.K. Molecular cloning and biochemical characterization of bovine retina calcineurin (2010), Mol. Cell. Biochem., 333, 73-82.
[Lee 2009] Lee, S.U.; Song, H.O.; Lee, W.; Singaravelu, G.; Yu, J.R.; Park, W.Y. Identification and characterization of a putative basic helix-loop-helix (bHLH) transcription factor interacting with calcineurin in C. elegans (2009), Mol. Cells, 28, 455-461.
[Nagane 2010] Nagane, Y.; Suzuki, S.; Suzuki, N.; Utsugisawa, K. Factors associated with response to calcineurin inhibitors in myasthenia gravis (2010), Muscle Nerve, 41, 212-218.
[Baek 2009] Baek, K.H.; Zaslavsky, A.; Lynch, R.C.; Britt, C.; Okada, Y.; Siarey, R.J.; Lensch, M.W.; Park, I.H.; Yoon, S.S.; Minami, T.; Korenberg, J.R.; Folkman, J.; Daley, G.Q.; Aird, W.C.; Galdzicki, Z.; Ryeom, S. Downs syndrome suppression of tumour growth and the role of the calcineurin inhibitor DSCR1 (2009), Nature, 459, 1126-1130.
[Baczkowska 2009] Baczkowska, T.; Durlik, M. Calcineurin inhibitor sparing immunosuppressive regimens in kidney allograft recipients (2009), Pol. Arch. Med. Wewn., 119, 318-325.
[Martinez-Martinez 2009] Martinez-Martinez, S.; Genesca, L.; Rodriguez, A.; Raya, A.; Salichs, E.; Were, F.; Lopez-Maderuelo, M.D.; Redondo, J.M.; de la Luna, S. The RCAN carboxyl end mediates calcineurin docking-dependent inhibition via a site that dictates binding to substrates and regulators (2009), Proc. Natl. Acad. Sci. USA, 106, 6117-6122.
[Leng 1995] Leng, J.; Cameron, A.J.; Buckel, S.; Kennelly, P.J. Isolation and cloning of a protein-serine/threonine phosphatase from an archaeon (1995), J. Bacteriol., 177, 6510-6517.
[De Wever 2014] De Wever, V.; Nasa, I.; Chamousset, D.; Lloyd, D.; Nimick, M.; Xu, H.; Trinkle-Mulcahy, L.; Moorhead, G.B. The human mitotic kinesin KIF18A binds protein phosphatase 1 (PP1) through a highly conserved docking motif (2014), Biochem. Biophys. Res. Commun., 453, 432-437.
[Ma 2014] Ma, G.X.; Zhou, R.Q.; Hu, S.J.; Huang, H.C.; Zhu, T.; Xia, Q.Y. Molecular characterization and functional analysis of serine/threonine protein phosphatase of Toxocara canis (2014), Exp. Parasitol., 141, 55-61.
[Zhang 2013] Zhang, M.; Yogesha, S.D.; Mayfield, J.E.; Gill, G.N.; Zhang, Y. Viewing serine/threonine protein phosphatases through the eyes of drug designers (2013), FEBS J., 280, 4739-4760.
[Peti 2013] Peti, W.; Nairn, A.C.; Page, R. Structural basis for protein phosphatase 1 regulation and specificity (2013), FEBS J., 280, 596-611.
[Ilinykh 2014] Ilinykh, P.A.; Tigabu, B.; Ivanov, A.; Ammosova, T.; Obukhov, Y.; Garron, T.; Kumari, N.; Kovalskyy, D.; Platonov, M.O.; Naumchik, V.S.; Freiberg, A.N.; Nekhai, S.; Bukreyev, A. Role of protein phosphatase 1 in dephosphorylation of Ebola virus VP30 protein and its targeting for the inhibition of viral transcription (2014), J. Biol. Chem., 289, 22723-22738.
[Sacco 2014] Sacco, E.; Cortes, M.; Josseaume, N.; Rice, L.B.; Mainardi, J.L.; Arthur, M. Serine/threonine protein phosphatase-mediated control of the peptidoglycan cross-linking L,D-transpeptidase pathway in Enterococcus faecium (2014), MBio, 5, e01446-14.
[Gallet 2014] Gallet, C.; Demonchy, R.; Koppel, C.; Grellier, P.; Kohl, L. A Protein Phosphatase 1 involved in correct nucleus positioning in trypanosomes (2014), Mol. Biochem. Parasitol., 192, 49-54.
[Gregorio 2014] Gregorio, L.K.; Esteves, S.L.; Fardilha, M. Protein phosphatase 1 catalytic isoforms: specificity toward interacting proteins (2014), Transl. Res., 164, 366-391.
[Uhrig 2013] Uhrig, R.G.; Labandera, A.M.; Moorhead, G.B. Arabidopsis PPP family of serine/threonine protein phosphatases: many targets but few engines (2013), Trends Plant Sci., 18, 505-513.
[Wilkins 2014] Wilkins, J.; McConnell, C.; Tipton, P.; Hannink, M. A conserved motif mediates both multimer formation and allosteric activation of phosphoglycerate mutase 5 (2014), J. Biol. Chem., 289, 25137-25148 .
[Hengge 2015] Hengge, A.C. Kinetic isotope effects in the characterization of catalysis by protein tyrosine phosphatases (2015), Biochim. Biophys. Acta, 1854, 1768-1775 .
[Peti 2015] Peti, W.; Page, R. Strategies to make protein serine/threonine (PP1, calcineurin) and tyrosine phosphatases (PTP1B) druggable Achieving specificity by targeting substrate and regulatory protein interaction sites (2015), Bioorg. Med. Chem., 23, 2781-2785 .
[Hollin 2016] Hollin, T.; De Witte, C.; Lenne, A.; Pierrot, C.; Khalife, J. Analysis of the interactome of the Ser/Thr protein phosphatase type 1 in Plasmodium falciparum (2016), BMC Genomics, 17, 246 .
[Ulrych 2016] Ulrych, A.; Holeckova, N.; Goldova, J.; Doubravova, L.; Benada, O.; Kofronova, O.; Halada, P.; Branny, P. Characterization of pneumococcal Ser/Thr protein phosphatase phpP mutant and identification of a novel PhpP substrate, putative RNA binding protein Jag (2016), BMC Microbiol., 16, 247 .
[Zhao 2018] Zhao, L.; Lu, Z.; He, X.; Mughal, M.; Fang, R.; Zhou, Y.; Zhao, J.; Gasser, R.; Grevelding, C.; Ye, Q.; Hu, M. Serine/threonine protein phosphatase 1 (PP1) controls growth and reproduction in Schistosoma japonicum (2018), FASEB J., 32, 6626-6642 .
[Li 2018] Li, H.; Yang, D.; Ning, S.; Xu, Y.; Yang, F.; Yin, R.; Feng, T.; Han, S.; Guo, L.; Zhang, P.; Qu, W.; Guo, R.; Song, C.; Xiao, P.; Zhou, C.; Xu, Z.; Sun, J.P.; Yu, X. Switching of the substrate specificity of protein tyrosine phosphatase N12 by cyclin-dependent kinase 2 phosphorylation orchestrating 2 oncogenic pathways (2018), FASEB J., 32, 73-82 .
[Chawla 2017] Chawla, S.; Kundu, D.; Randhawa, A.; Mondal, A.K. The serine/threonine phosphatase DhSIT4 modulates cell cycle, salt tolerance and cell wall integrity in halo tolerant yeast Debaryomyces hansenii (2017), Gene, 606, 1-9 .
[Janczarek 2018] Janczarek, M.; Vinardell, J.M.; Lipa, P.; Karas, M. Hanks-type Serine/threonine protein kinases and phosphatases in bacteria roles in signaling and adaptation to various environments (2018), Int. J. Mol. Sci., 19, 2872-2901 .
[Rajagopalan 2018] Rajagopalan, K.; Dworkin, J. Identification and biochemical characterization of a novel protein phosphatase 2C-like Ser/Thr phosphatase in Escherichia coli (2018), J. Bacteriol., 200, e00225-18 .
[Heijman 2017] Heijman, J.; Ghezelbash, S.; Wehrens, X.H.T.; Dobrev, D. Serine/threonine phosphatases in atrial fibrillation (2017), J. Mol. Cell. Cardiol., 103, 110-120 .
[Hoffman 2017] Hoffman, A.; Taleski, G.; Sontag, E. The protein serine/threonine phosphatases PP2A, PP1 and calcineurin A triple threat in the regulation of the neuronal cytoskeleton (2017), Mol. Cell. Neurosci., 84, 119-131 .
[Kant 2015] Kant, S.; Agarwal, S.; Pancholi, P.; Pancholi, V. The Streptococcus pyogenes orphan protein tyrosine phosphatase, SP-PTP, possesses dual specificity and essential virulence regulatory functions (2015), Mol. Microbiol., 97, 515-540 .
[Yun 2018] Yun, H.Y.; Lee, J.; Kim, H.; Ryu, H.; Shin, H.C.; Oh, B.H.; Ku, B.; Kim, S.J. Structural study reveals the temperature-dependent conformational flexibility of Tk-PTP, a protein tyrosine phosphatase from Thermococcus kodakaraensis KOD1 (2018), PLoS ONE, 13, e0197635 .
[Xu 2017] Xu, P.; Yong, B.; Shao, H.; Shen, J.; He, B.; Ma, Q.; Yuan, X.; Wang, Y. Cloning and characterization of a serine/threonine protein phosphatase 2A-encoding gene IbPP2A1 from Ipomoea batatas (L.) lam (2017), Turk. J. Biol., 41, 148-157 .
[Kramer 2017] Kramer, S. The ApaH-like phosphatase TbALPH1 is the major mRNA decapping enzyme of trypanosomes (2017), PLoS Pathog., 13, e1006456 .